2-sec-butylphenol
Rattus norvegicus, Comparative Toxicogenomics Database, MeSH C033932

2-sec-butylphenol binds to protein:
- Afp (PMID 23013281)
- Ar (PMID 14565775)
